Kinetic measurements of one enzymatic reaction (part 2 of 3)
Homo sapiens: In phosphorous-containing anhydrides (EC 3.6.1), RHOBTB3 (O94955). Source: RhoBTB3: a Rho GTPase-family ATPase required for endosome to Golgi transport (PMID 19490898).
  H2O + ATP => ADP + Phosphate; cofactor Mg2+; recombinant; 37 °C; concentration(ATP) 0 to 0.0005 M, Km(ATP) 4.8e-05 M, kcat 0.075 s^-1, kcat/Km(ATP) 1562 M^-1 s^-1, concentration(Mg2+) 0.02 M, concentration(unknown compound) 2e-08 M
Homo sapiens: nucleoside-triphosphatase (EC 3.6.1.15), NTPCR (Q9BSD7). Source: NMR structure and functional characterization of a human cancer-related nucleoside triphosphatase (PMID 17291528).
  H2O + ATP => ADP + Phosphate; rate law Michaelis-Menten; recombinant; pH 7, 25 °C; concentration(ATP) 8e-06 to 0.00015 M, kcat/Km(ATP) 1600 ± 300 M^-1 s^-1, kcat 0.0086 ± 0.0003 s^-1, concentration(unknown compound) 5e-06 M, Km(ATP) 5e-06 ± 1e-06 M
Homo sapiens: apyrase (EC 3.6.1.5), ENTPD3 (O75355). Source: Comparative hydrolysis of P2 receptor agonists by NTPDases 1, 2, 3 and 8 (PMID 18404504).
  H2O + ATP => Phosphate + ADP; cofactor Ca2+; rate law Michaelis-Menten; recombinant; pH 7.4, 37 °C; Vmax 1.317e-05 ± 5e-07 mol s^-1 g^-1, Km(ATP) 7.5e-05 ± 1e-05 M, concentration(ATP) 2e-05 to 0.0015 M, concentration(Ca2+) 0.005 M
Homo sapiens: apyrase (EC 3.6.1.5), ENTPD2 (Q9Y5L3). Source: Comparative hydrolysis of P2 receptor agonists by NTPDases 1, 2, 3 and 8 (PMID 18404504).
  H2O + ATP => ADP + Phosphate; cofactor Ca2+; rate law Michaelis-Menten; recombinant; pH 7.4, 37 °C; concentration(ATP) 2e-05 to 0.0015 M, Km(ATP) 7e-05 ± 2e-06 M, Vmax 3.833e-05 ± 5e-07 mol s^-1 g^-1, concentration(Ca2+) 0.005 M
Homo sapiens: Acting on acid anhydrides; involved in cellular and subcellular movement (EC 3.6.4).
  H2O + ATP => ADP + Phosphate; pH 7.9, 30 °C; Km(ATP) 6.6e-05 M, concentration(ATP) 1e-05 to 0.0003 M
Homo sapiens: DNA helicase (EC 3.6.4.12), PIF1 (Q9H611). Source: Biochemical analysis of human PIF1 helicase and functions of its N-terminal domain (PMID 18835853).
  H2O + ATP => Phosphate + ADP; activated by Single-stranded DNA; recombinant; pH 8, 30 °C; concentration(unknown compound) 1.4e-08 M, Km(ATP) 0.00017 M, concentration(Single-stranded DNA) 3.8e-06 M, concentration(ATP) 2.5e-05 to 0.0004 M
  H2O + ATP => ADP + Phosphate; activated by Single-stranded DNA
Homo sapiens: DNA helicase (EC 3.6.4.12), RAD54L2 (Q9Y4B4). Source: Biochemical characterization of androgen receptor-interacting protein 4 (PMID 16212558).
  ATP + H2O => Phosphate + ADP; activated by DNA; recombinant; pH 7.5, 37 °C; concentration(unknown compound) 5e-05 mg/ml, Km(DNA) 4e-08 ± 1e-08 M, concentration(ATP) 0.00025 M, concentration(DNA) 0 to 6e-08 M
  ATP + H2O => Phosphate + ADP; activated by DNA; recombinant; pH 7.5, 37 °C; concentration(unknown compound) 5e-05 mg/ml, concentration(ATP) 0 to 0.65 M, concentration(DNA) 1.5e-08 M, Km(ATP) 2.5e-05 ± 1e-05 M
Homo sapiens: RNA helicase (EC 3.6.4.13), DDX39B (Q13838). Source: Biochemical characterization of the ATPase and helicase activity of UAP56, an essential pre-mRNA splicing and mRNA export factor (PMID 17562711).
  H2O + ATP => Phosphate + ADP; activated by RNA; rate law Michaelis-Menten; recombinant; pH 8.5, 37 °C; concentration(RNA) 2e-05 M, concentration(ATP) 5e-06 to 0.0001 M, concentration(unknown compound) 5e-07 M, Km(ATP) 3.3e-06 ± 5e-07 M, Vmax 2.1e-09 ± 5e-11 M s^-1, kcat 0.004167 ± 0.0001667 s^-1
Homo sapiens: microtubule-severing ATPase (EC 5.6.1.1).
  H2O + ATP => ADP + Phosphate; recombinant; 37 °C; concentration(ATP) 0 to 0.004 M, concentration(unknown compound) 1.5e-08 M, Km(ATP) 0.00027 M, Vmax 1.1e-05 mol s^-1 g^-1
Homo sapiens: microtubule-severing ATPase (EC 5.6.1.1), SPAST (Q9UBP0). Source: Recognition of C-terminal amino acids in tubulin by pore loops in Spastin is important for microtubule severing (PMID 17389232).
  ATP + H2O => ADP + Phosphate; rate law Michaelis-Menten; recombinant; pH 6.8, 37 °C; Vmax 2.167e-05 ± 2.333e-06 mol s^-1 g^-1, Km(ATP) 0.0022 ± 0.00063 M, concentration(ATP) 0.001 to 0.009 M
Homo sapiens: microtubule-severing ATPase (EC 5.6.1.1), SPAST (Q9UBP0). Source: Subunit Interactions and cooperativity in the microtubule-severing AAA ATPase spastin (PMID 22637577).
  H2O + ATP => ADP + Phosphate; rate law Michaelis-Menten; recombinant; pH 6.8, 22 °C; Km(ATP) 0.00016 ± 0.00012 M, concentration(ATP) 0.001 M, kcat 0.78 ± 0.07 s^-1
  ATP + H2O => Phosphate + ADP; rate law Hill Cooperativity; recombinant; pH 6.8, 22 °C; concentration(ATP) 0.001 M, kcat 3.83 ± 0.14 s^-1, concentration(Microtubule) 2e-06 M, S_half(ATP) 8e-05 ± 1e-05 M, Hill coefficient(ATP) 2.1 ± 0.2
Homo sapiens: Linked to the hydrolysis of a nucleoside triphosphate (EC 7.4.2), ABCB10 (Q9NRK6). Source: Stimulation of the human mitochondrial transporter ABCB10 by zinc-mesoporphrin (PMID 33253225).
  ATP + H2O => Phosphate + ADP; activated by Zinc mesoporphyrin IX; rate law Michaelis-Menten; recombinant; 37 °C; concentration(unknown compound) 0.0025 to 0.005 mg/ml, Km(Zinc mesoporphyrin IX) 9e-07 M, concentration(ATP) 0.005 M, concentration(Zinc mesoporphyrin IX) 0 to 1e-05 M, specific enz. activity 5.083e-06 ± 7.167e-07 mol s^-1 g^-1
  H2O + ATP => ADP + Phosphate
  ATP + H2O => Phosphate + ADP
Ipomoea batatas: acid phosphatase (EC 3.1.3.2), PAP1 (Q9SE00). Source: Binuclear metal centers in plant purple acid phosphatases: Fe-Mn in sweet potato and Fe-Zn in soybean (PMID 10510276).
  ATP + H2O => ADP + Phosphate; tissue tuber; cofactor Mn2+, Fe3+; 25 °C; kcat/Km(ATP) 5e+06 M^-1 s^-1, Km(ATP) 0.00012 ± 1e-05 M, kcat 980 ± 5 s^-1
Lactobacillus casei: H+-transporting two-sector ATPase (EC 7.1.2.2). Source: Fluoride inhibition of proton-translocating ATPases of oral bacteria (PMID 2889674).
  H2O + ATP => ADP + Phosphate; inhibited by F-; concentration(ATP) 0.005 M, concentration(F-) 0 to 0.02 M, IC50(F-) 0.025 M
  H2O + ATP => Phosphate + ADP; inhibited by F-; rate law Inhibition; pH 6.5, 37 °C; concentration(ATP) 0.0002 to 0.01 M, Km(ATP) 0.00039 M, Vmax 4e-06 mol s^-1 g^-1, concentration(F-) 0.005 M
  ATP + H2O => Phosphate + ADP; pH 6.5, 37 °C; concentration(ATP) 0.0002 to 0.01 M, Vmax 1.667e-05 mol s^-1 g^-1, Km(ATP) 0.00076 M
Lactococcus lactis: H+-transporting two-sector ATPase (EC 7.1.2.2). Source: Fluoride inhibition of proton-translocating ATPases of oral bacteria (PMID 2889674).
  ATP + H2O => ADP + Phosphate; inhibited by F-; IC50(F-) 0.005 M, concentration(F-) 0 to 0.02 M, concentration(ATP) 0.005 M
Lupinus luteus: acid phosphatase (EC 3.1.3.2). Source: Purification and characterization of acid phosphatase from yellow lupin (Lupinus luteus) seeds (PMID 9300805).
  ATP + H2O => Phosphate + ADP; tissue seed; Vmax 0.002383 ± 0.00065 katal g^-1, concentration(Adenosine 5'-triphosphate) 0.005 M
Methanocaldococcus jannaschii: enzyme, patS (Q58378). Source: The Methanocaldococcus jannaschii protein Mj0968 is not a P-type ATPase (PMID 12753900).
  ATP + H2O => ADP + Phosphate
Methanocaldococcus jannaschii: adenosinetriphosphatase (EC 3.6.1.3).
  H2O + ATP => Phosphate + ADP; rate law Michaelis-Menten; recombinant; pH 8, 80 °C; concentration(ATP) 5e-05 to 0.001 M, Km(ATP) 0.000497 M, Vmax 5.833e-05 mol s^-1 g^-1
Mus musculus: mitogen-activated protein kinase (EC 2.7.11.24), Mapk14 (P47811). Source: Enzymatic activity and substrate specificity of mitogen-activated protein kinase p38alpha in different phosphorylation states (PMID 18669639).
  H2O + ATP => Phosphate + ADP; rate law Michaelis-Menten; recombinant; pH 7, 25 °C; concentration(unknown compound) 2.38e-07 M, concentration(ATP) 0 to 0.003 M, kcat 0.562 ± 0.007 s^-1, Km(ATP) 0.000212 ± 1.26e-05 M, kcat/Km(ATP) 2650 ± 190 M^-1 s^-1
  H2O + ATP => Phosphate + ADP; rate law Michaelis-Menten; recombinant; pH 7, 25 °C; kcat/Km(ATP) 37.1 ± 1.7 M^-1 s^-1, concentration(unknown compound) 2.38e-07 M, concentration(ATP) 0 to 0.003 M, kcat 0.062 ± 0.002 s^-1, Km(ATP) 0.001669 ± 1.6e-05 M
Mus musculus: Phosphoric diester hydrolases (EC 3.1.4).
  ATP + H2O => Phosphate + ADP; rate law Michaelis-Menten; recombinant; pH 5, 37 °C; concentration(Zn2+) 5e-06 M, Km(ATP) 0.000107 ± 9e-06 M, concentration(unknown compound) 1e-09 to 2e-06 M, concentration(ATP) 4.35e-06 to 0.002 M, kcat 25.7 ± 1.06 s^-1
Mus musculus: Phosphoric diester hydrolases (EC 3.1.4), Smpdl3a (P70158). Source: Structural Basis for Nucleotide Hydrolysis by the Acid Sphingomyelinase-like Phosphodiesterase SMPDL3A (PMID 26792860).
  ATP + H2O => ADP + Phosphate; cofactor Zn2+; kcat 0.01667 ± 0 s^-1, Km(ATP) 0.001099 ± 9.6e-05 M, concentration(ATP) 4.35e-06 to 0.002 M, concentration(Zn2+) 5e-06 M, concentration(Enzyme) 1e-09 to 2e-06 M
  H2O + ATP => ADP + Phosphate; cofactor Zn2+; rate law Michaelis-Menten; recombinant; pH 7.5, 37 °C; concentration(unknown compound) 1e-09 to 2e-06 M, kcat 4.333 ± 0.06333 s^-1, concentration(Zn2+) 5e-06 M, Km(ATP) 0.00033 ± 1e-05 M, concentration(ATP) 4.35e-06 to 0.002 M
Mus musculus: apyrase (EC 3.6.1.5), Entpd2 (O55026). Source: Comparative hydrolysis of P2 receptor agonists by NTPDases 1, 2, 3 and 8 (PMID 18404504).
  H2O + ATP => ADP + Phosphate; cofactor Ca2+; rate law Michaelis-Menten; recombinant; pH 7.4, 37 °C; Km(ATP) 3.7e-05 ± 2e-06 M, concentration(ATP) 2e-05 to 0.0015 M, concentration(Ca2+) 0.005 M, Vmax 2.833e-05 ± 8.333e-07 mol s^-1 g^-1
Mus musculus: apyrase (EC 3.6.1.5), Entpd3 (Q8BFW6). Source: Cloning and characterization of mouse nucleoside triphosphate diphosphohydrolase-3 (PMID 15130768).
  H2O + ATP => ADP + Phosphate; tissue spleen; rate law Michaelis-Menten; recombinant; pH 7.4, 37 °C; concentration(unknown compound) 0.064 mg/ml, Km(ATP) 1.1e-05 ± 2e-06 M, concentration(ATP) 5e-06 to 0.0002 M, Vmax 5.833e-06 ± 3.333e-07 katal g^-1
Mus musculus: apyrase (EC 3.6.1.5), Entpd8 (Q8K0L2). Source: Cloning and characterization of mouse nucleoside triphosphate diphosphohydrolase-8 (PMID 15122917).
  ATP + H2O => ADP + Phosphate; cofactor Ca2+; rate law Michaelis-Menten; recombinant; pH 6.4, 37 °C; concentration(Ca2+) 0.005 M, Vmax 1.367e-05 ± 3.333e-07 mol s^-1 g^-1, concentration(ATP) 5e-06 to 0.0002 M, Km(ATP) 1.3e-05 ± 6e-06 M
Mus musculus: microtubule-severing ATPase (EC 5.6.1.1), Kif14 (L0N7N1). Source: KIF14 binds tightly to microtubules and adopts a rigor-like conformation (PMID 24949858).
  ATP + H2O => ADP + Phosphate; activated by Microtubule
  ATP + H2O => ADP + Phosphate; activated by Tubulin dimer
  H2O + ATP => ADP + Phosphate; activated by Microtubule
  H2O + ATP => Phosphate + ADP
  values for mutant N391-D772 GST-fusion, pH 6.8: Km(Microtubule) 2e-08 M, Km(Tubulin dimer) 3.3e-07 M, Km(ATP) 3.3e-05 M, Km(ATP) 6.2e-05 M, kcat(Microtubule) 2.65 s^-1, kcat(Tubulin dimer) 2.99 s^-1, kcat(ATP) 3.9 s^-1, kcat(ATP) 1 s^-1
  values for mutant N391-L735, pH 6.8: Km(Microtubule) 3e-07 M, kcat(Microtubule) 0.94 s^-1
  values for mutant E390-N738 MBP-fusion, pH 6.8: Km(Microtubule) 0 M, kcat(Microtubule) 0.5 s^-1
Mus musculus: xenobiotic-transporting ATPase (EC 7.6.2.2), Abcb1b (P06795). Source: Recombinant N-terminal nucleotide-binding domain from mouse P-glycoprotein. Overexpression, purification, and role of cysteine 430 (PMID 8662620).
  ATP + H2O => ADP + Phosphate; tissue adrenal gland; rate law Michaelis-Menten; recombinant; pH 8.3, 30 °C; Km(ATP) 0.0021 M, Vmax 4.167e-07 mol s^-1 g^-1, concentration(ATP) 0.0001 to 0.005 M, concentration(unknown compound) 0.125 mg/ml, kcat 0.008333 s^-1
Musa acuminata: acid phosphatase (EC 3.1.3.2). Source: Purification and characterization of banana fruit acid phosphatase (PMID 11800388).
  ATP + H2O => ADP + Phosphate; tissue fruit; rate law Michaelis-Menten; pH 5.8, 45 °C; Vmax 0.006 katal g^-1, Km(ATP) 0.0017 M, Vmax/Km(ATP) 3.533 katal M^-1 g^-1, specific enz. activity 8.333e-08 to 3.333e-07 katal l^-1
Mycobacterium tuberculosis: Acting on acid anhydrides (EC 3.6), eccB1 (P9WNR7). Source: Core component EccB1 of the Mycobacterium tuberculosis type VII secretion system is a periplasmic ATPase (PMID 26396239).
  ATP + H2O => ADP + Phosphate; cofactor Mg2+; rate law Michaelis-Menten; pH 7.5, 37 °C; concentration(ATP) 0 to 0.0004 M, Vmax 3.783e-08 ± 1.367e-09 M s^-1, kcat/Km(ATP) 4.8e+05 M^-1 s^-1, kcat 0.01267 ± 0.0002 s^-1, concentration(Mg2+) 0.005 M, Km(ATP) 9.494e-05 ± 9.3e-06 M
  ATP + H2O => Phosphate + ADP; cofactor Mg2+
Mycobacterium tuberculosis: Acting on acid anhydrides; involved in cellular and subcellular movement (EC 3.6.4), rho (P9WHF3). Source: A bacterial transcription terminator with inefficient molecular motor action but with a robust transcription termination function (PMID 20026069).
  H2O + ATP => Phosphate + ADP; cofactor Poly(C); rate law Michaelis-Menten; recombinant; pH 8, 37 °C; concentration(unknown compound) 5e-08 M, concentration(Poly(C)) 2e-05 M, Km(ATP) 7e-05 ± 1.4e-05 M, concentration(ATP) 0.0001 to 0.001 M
  ATP + H2O => Phosphate + ADP; inhibited by Bicozamycin; cofactor Poly(C)
Mycobacterium tuberculosis: signal-recognition-particle GTPase (EC 3.6.5.4), ftsY (P9WGD9). Source: Essential biochemical, biophysical and computational inputs on efficient functioning of Mycobacterium tuberculosis H37Rv FtsY (PMID 33412199).
  ATP + H2O => ADP + Phosphate; cofactor Mg2+; rate law Michaelis-Menten; recombinant; 37 °C; Km(ATP) 2.487e-05 ± 5.3e-06 M, kcat 0.007 ± 0.00057 s^-1, Vmax 0.0002038 ± 1.623e-05 M s^-1 g^-1, concentration(Mg2+) 0.01 M, concentration(unknown compound) 2e-06 M, concentration(ATP) 5e-05 to 0.0002 M, kcat/Km(ATP) 300 ± 10 M^-1 s^-1
Mycoplasma hominis: adenosinetriphosphatase (EC 3.6.1.3), oppA (D1J7T8). Source: In Mycoplasma hominis the OppA-mediated cytoadhesion depends on its ATPase activity (PMID 21854595).
  H2O + ATP => ADP + Phosphate; cofactor Mg2+; rate law Michaelis-Menten; pH 7.5, 37 °C; concentration(unknown compound) 0.025 mg/ml, concentration(Mg2+) 0.005 M, Km(ATP) 0.00018 ± 4e-05 M, concentration(ATP) 0 to 0.01 M, Vmax 2.572e-05 ± 5.423e-07 mol s^-1 g^-1
  ATP + H2O => ADP + Phosphate; cofactor Mg2+; rate law Michaelis-Menten; recombinant; pH 7.5, 37 °C; concentration(ATP) 0 to 0.01 M, Km(ATP) 0.00046 ± 4e-05 M, Vmax 2.572e-05 ± 5.423e-07 mol s^-1 g^-1, concentration(unknown compound) 0.025 mg/ml, concentration(Mg2+) 0.005 M
  H2O + ATP => Phosphate + ADP; cofactor Mg2+; rate law Michaelis-Menten; pH 7.5, 37 °C; Km(ATP) 0.00039 ± 4e-05 M, concentration(Mg2+) 0.005 M, concentration(ATP) 0 to 0.01 M, concentration(unknown compound) 0.025 mg/ml
  ATP + H2O => Phosphate + ADP; cofactor Mg2+
  H2O + ATP => ADP + Phosphate; cofactor Mg2+
Oncorhynchus mykiss: enzyme, ABCG2 (A8IJF9). Source: Functional characterization of rainbow trout (Oncorhynchus mykiss) Abcg2a (Bcrp) transporter (PMID 27475308).
  ATP + H2O => ADP + Phosphate; rate law Michaelis-Menten; recombinant; pH 7, 37 °C; Vmax 0.192 ± 0.01533 mol s^-1 g^-1, concentration(ATP) 0 to 0.005 M, Km(ATP) 0.000106 ± 4.9e-05 M
  ATP + H2O => ADP + Phosphate; activated by Sulfasalazine; rate law Michaelis-Menten; recombinant; pH 7, 37 °C; Km(ATP) 0.000167 ± 4.7e-05 M, concentration(ATP) 0 to 0.005 M, concentration(Sulfasalazine) 1e-05 M, Vmax 0.2245 ± 0.01233 mol s^-1 g^-1
  ATP + H2O => ADP + Phosphate; activated by Sulfasalazine; rate law Michaelis-Menten; recombinant; pH 7, 37 °C; concentration(Cholesterol) 0.002 M, concentration(ATP) 0 to 0.005 M, concentration(Sulfasalazine) 1e-05 M, Vmax 0.2773 ± 0.01183 mol s^-1 g^-1, Km(ATP) 0.00043 ± 6.2e-05 M
  ATP + H2O => Phosphate + ADP; rate law Michaelis-Menten; recombinant; pH 7, 37 °C; Vmax 0.2062 ± 0.01833 mol s^-1 g^-1, concentration(Cholesterol) 0.002 M, Km(ATP) 0.00036 ± 0.00011 M, concentration(ATP) 0 to 0.005 M
Oryctolagus cuniculus: In phosphorous-containing anhydrides (EC 3.6.1), EIF4A1 (P29562). Source: ATP hydrolysis by initiation factor 4A is required for translation initiation in Saccharomyces cerevisiae (PMID 1502180).
  H2O + ATP => Phosphate + ADP; activated by Poly(A); pH 7.5, 37 °C; concentration(ATP) 5e-05 to 0.008 M, Km(ATP) 7e-05 to 8e-05 M, Vmax 4.8e-07 mol s^-1 g^-1
Oryctolagus cuniculus: myosin ATPase (EC 5.6.1.8).
  H2O + ATP => ADP + Phosphate; pH 7.5, 25 °C; concentration(ATP) 0.002 M, Km(F-Actin) 3.3e-05 M, Vmax 0.0001067 mol s^-1 g^-1, concentration(F-Actin) 0 to 5e-05 M, concentration(unknown compound) 0.033 mg/ml, kcat 12.3 s^-1
Oryctolagus cuniculus: myosin ATPase (EC 5.6.1.8). Source: Mechanism of inhibition of skeletal muscle actomyosin by N-benzyl-p-toluenesulfonamide (PMID 12755615).
  H2O + ATP => Phosphate + ADP; tissue skeletal muscle; activated by Actin; pH 7, 25 °C; concentration(ATP) 0.002 M, concentration(unknown compound) 5e-08 M, Km(ATP) 2.23e-05 ± 3.2e-06 M, Vmax 23.3 ± 1.8 s^-1, concentration(Actin) 0 to 0.00015 M
  H2O + ATP => Phosphate + ADP; tissue skeletal muscle; activated by Actin; inhibited by N-Benzyl-p-toluenesulfonamide; pH 7, 25 °C; concentration(N-Benzyl-p-toluenesulfonamide) 0.0001 M, concentration(unknown compound) 5e-08 M, concentration(ATP) 0.002 M, concentration(Actin) 0 to 0.00015 M, Vmax 2.5 ± 0.3 s^-1, Km(ATP) 3.94e-05 ± 2e-06 M
Phaseolus vulgaris: acid phosphatase (EC 3.1.3.2), P80366. Source: Binuclear metal centers in plant purple acid phosphatases: Fe-Mn in sweet potato and Fe-Zn in soybean (PMID 10510276).
  H2O + ATP => Phosphate + ADP; cofactor Fe3+, Zn2+; 25 °C; Km(ATP) 0 to 5e-06 M, kcat 1200 s^-1
  H2O + ATP => Phosphate + ADP; cofactor Zn2+, Fe3+; 30 °C; Km(ATP) 0.00043 ± 0.0001 M, kcat 2700 ± 200 s^-1, kcat/Km(ATP) 6.3e+06 M^-1 s^-1
Plasmodium falciparum: catalysing transmembrane movement of substances (EC 3.6.3). Source: Construction and validation of a detailed kinetic model of glycolysis in Plasmodium falciparum (PMID 25693925).
  ATP + H2O => Phosphate + ADP; rate law Hill Cooperativity; Vmax 0.00575 M s^-1, Km(ATP) 0.0045 M
Pseudomonas aeruginosa: non-chaperonin molecular chaperone ATPase (EC 3.6.4.10), amiB (Q51416). Source: Identification of two new genes in the Pseudomonas aeruginosa amidase operon, encoding an ATPase (AmiB) and a putative integral membrane protein (AmiS) (PMID 7642533).
  H2O + ATP => ADP + Phosphate; cofactor Mg2+; rate law Michaelis-Menten; recombinant; pH 8, 37 °C; Km(ATP) 0.174 ± 0.015 M, concentration(ATP) 0 to 0.002 M, Vmax 0.04 ± 0.001667 M s^-1 g^-1, concentration(Mg2+) 0.004 M
  H2O + ATP => Phosphate + ADP; cofactor Mg2+
Rattus norvegicus: In phosphorous-containing anhydrides (EC 3.6.1). Source: Lysosomal acid pyrophosphatase and acid phosphatase (PMID 5661608).
  ATP + H2O => Phosphate + ADP; tissue liver; pH 5.2, 37 °C; Km(ATP) 0.00019 M
  H2O + ATP => Phosphate + ADP; tissue kidney; activated by L-Ascorbate; pH 5.2, 37 °C; concentration(L-Ascorbate) 0.004 M, Km(ATP) 0.00024 M
Rattus norvegicus: adenosinetriphosphatase (EC 3.6.1.3), Atad1 (Q505J9). Source: The AAA+ ATPase Thorase regulates AMPA receptor-dependent synaptic plasticity and behavior (PMID 21496646).
  H2O + ATP => Phosphate + ADP; recombinant; 37 °C; Km(ATP) 4.34e-05 M, concentration(ATP) 1e-05 to 0.00081 M, Vmax 1.833e-07 M s^-1 g^-1, concentration(unknown compound) 0.01 mg/ml
Rattus norvegicus: apyrase (EC 3.6.1.5), Entpd8 (Q5DRK1). Source: Comparative hydrolysis of P2 receptor agonists by NTPDases 1, 2, 3 and 8 (PMID 18404504).
  H2O + ATP => ADP + Phosphate; cofactor Ca2+; rate law Michaelis-Menten; recombinant; pH 7.4, 37 °C; concentration(Ca2+) 0.005 M, concentration(ATP) 2e-05 to 0.0015 M, Km(ATP) 4.6e-05 ± 5e-06 M, Vmax 1.233e-05 ± 6.667e-07 mol s^-1 g^-1
SARS coronavirus: nucleoside-triphosphatase (EC 3.6.1.15). Source: The severe acute respiratory syndrome (SARS) coronavirus NTPase/helicase belongs to a distinct class of 5` to 3` viral helicases (PMID 12917423).
  ATP + H2O => ADP + Phosphate; rate law Michaelis-Menten; recombinant; pH 6.6, 25 °C; kcat 19.1 s^-1, Km(ATP) 0.00033 M, concentration(ATP) 0 to 0.003 M, kcat/Km(ATP) 5.79e+04 M^-1 s^-1, concentration(unknown compound) 8e-09 M
Saccharomyces cerevisiae: Phosphotransferases with an alcohol group as acceptor (EC 2.7.1).
  ATP + H2O => Phosphate + ADP; rate law Michaelis-Menten; recombinant; pH 8, 25 °C; concentration(ATP) 1e-05 to 0.005 M, Km(ATP) 0.001178 ± 9.6e-05 M, kcat/Km(ATP) 20.12 M^-1 s^-1, kcat 0.0237 s^-1, Vmax 1.09e-07 ± 4.8e-09 M s^-1
Saccharomyces cerevisiae: hexokinase (EC 2.7.1.1), HXK2 (P04807). Source: Substrate synergism and the kinetic mechanism of yeast hexokinase (PMID 7041974).
  H2O + ATP => Phosphate + ADP; cofactor Mg2+; rate law Competitive product inhibition; pH 7, 25 °C; concentration(ATP) 0.001 to 0.0025 M, Km(ATP) 0.0073 ± 0.0007 M, concentration(ADP) 0 to 0.006 M, Vmax 0.002217 katal l^-1, Ki(ADP) 0.0058 ± 0.0002 M
Saccharomyces cerevisiae: Phosphoric monoester hydrolases (EC 3.1.3), PMS1 (P14242). Source: Differential ATP binding and intrinsic ATP hydrolysis by amino-terminal domains of the yeast Mlh1 and Pms1 proteins (PMID 11717305).
  ATP + H2O => ADP + Phosphate; rate law Michaelis-Menten; recombinant; 30 °C; concentration(ATP) 0 to 0.005 M, Km(ATP) 0.0015 ± 0.00032 M, kcat 0.0025 ± 0.0001 s^-1, concentration(unknown compound) 2.8e-05 M
Saccharomyces cerevisiae: Phosphoric monoester hydrolases (EC 3.1.3), MLH1 (P38920). Source: Differential ATP binding and intrinsic ATP hydrolysis by amino-terminal domains of the yeast Mlh1 and Pms1 proteins (PMID 11717305).
  ATP + H2O => ADP + Phosphate; rate law Michaelis-Menten; recombinant; 30 °C; concentration(ATP) 0 to 0.001 M, kcat 0.0003833 ± 0.0001167 s^-1, Km(ATP) 6.9e-05 ± 5e-06 M, concentration(unknown compound) 2.2e-05 M
Saccharomyces cerevisiae: Acting on acid anhydrides (EC 3.6). Source: Schemes of flux control in a model of Saccharomyces cerevisiae glycolysis (PMID 12180966).
  ATP + H2O => Phosphate + ADP
Saccharomyces cerevisiae: In phosphorous-containing anhydrides (EC 3.6.1), TIF1 (P10081). Source: ATP hydrolysis by initiation factor 4A is required for translation initiation in Saccharomyces cerevisiae (PMID 1502180).
  H2O + ATP => ADP + Phosphate; activated by Poly(A); recombinant; pH 7.5, 37 °C; Activation constant(Poly(A)) 1.8e-05 M, Vmax 2.6e-06 mol s^-1 g^-1, concentration(Poly(A)) 3.9e-05 M, Km(ATP) 0.00047 M, concentration(ATP) 5e-05 to 0.008 M, concentration(unknown compound) 0.1 mg/ml
  ATP + H2O => ADP + Phosphate; activated by Poly(A)
  ATP + H2O => Phosphate + ADP; activated by Poly(A)
Saccharomyces cerevisiae: adenosinetriphosphatase (EC 3.6.1.3).
  ATP + H2O => Phosphate + ADP; Km(ATP) 0.003 M, Vmax 0.00616 M s^-1, concentration(ATP) 0.00429 M
Saccharomyces cerevisiae: adenosinetriphosphatase (EC 3.6.1.3). Source: Can yeast glycolysis be understood in terms of in vitro kinetics of the constituent enzymes? Testing biochemistry (PMID 10951190).
  ATP + H2O => ADP + Phosphate; kcat 0.5617 s^-1
Saccharomyces cerevisiae: adenosinetriphosphatase (EC 3.6.1.3), HSP104 (P31539). Source: The ATPase activity of Hsp104, effects of environmental conditions and mutations (PMID 9624144).
  H2O + ATP => ADP + Phosphate; rate law Michaelis-Menten; pH 7.5, 37 °C; Vmax 3.333e-05 mol s^-1 g^-1, kcat 20 s^-1, Km(ATP) 0.005 M, concentration(ATP) 0.0005 to 0.03 M, concentration(unknown compound) 0.02 mg/ml
  ATP + H2O => ADP + Phosphate; rate law Michaelis-Menten; pH 7.5, 37 °C; concentration(unknown compound) 0.02 mg/ml, concentration(ATP) 0 to 0.025 M, kcat 20 s^-1, Vmax 3.333e-05 mol s^-1 g^-1, Km(ATP) 0.0006 M
Saccharomyces cerevisiae: apyrase (EC 3.6.1.5), HSP82 (P02829). Source: A highly charged region in the middle domain of plant endoplasmic reticulum (ER)-localized heat-shock protein 90 is required for resistance to tunicamycin or high calcium-induced ER stresses (PMID 25297550).
  H2O + ATP => Phosphate + ADP; rate law Michaelis-Menten; recombinant; pH 7.5; kcat/Km(ATP) 28.67 ± 9.667 M^-1 s^-1, concentration(ATP) 0 to 0.005 M, Km(ATP) 0.00038 ± 0.00019 M, kcat 0.011 ± 0.001333 s^-1
Saccharomyces cerevisiae: Acting on acid anhydrides; involved in cellular and subcellular movement (EC 3.6.4).
  ATP + H2O => ADP + Phosphate; rate law Michaelis-Menten; pH 7.5; concentration(unknown compound) 1e-09 M, Km(ATP) 1.02e-08 M, concentration(ATP) 0 to 2e-07 M, kcat 4.7 ± 0.4 s^-1
  H2O + ATP => ADP + Phosphate; rate law Michaelis-Menten; pH 7.5; Km(ATP) 1.01e-08 M, concentration(ATP) 0 to 2e-07 M, kcat 2.2 s^-1, concentration(unknown compound) 1e-09 M
Saccharomyces cerevisiae: Acting on acid anhydrides; involved in cellular and subcellular movement (EC 3.6.4). Source: Comparative analysis of ribosome-associated adenosinetriphosphatase (ATPase) from pig liver and the ATPase of elongation factor 3 from Saccharomyces cerevisiae (PMID 7957240).
  ATP + H2O => ADP + Phosphate; 21 °C; kcat 16 s^-1, concentration(unknown compound) 2.5e-07 M, kcat 2.5 s^-1, Km(ATP) 6e-05 M, concentration(ATP) 5e-06 to 0.00256 M, Km(ATP) 0.0018 M
Saccharomyces cerevisiae: Acting on acid anhydrides; involved in cellular and subcellular movement (EC 3.6.4), YEF3 (P16521). Source: Comparative analysis of ribosome-associated adenosinetriphosphatase (ATPase) from pig liver and the ATPase of elongation factor 3 from Saccharomyces cerevisiae (PMID 7957240).
  ATP + H2O => Phosphate + ADP; rate law Hill Cooperativity; 21 °C; concentration(ATP) 5e-06 to 0.00256 M, S_half(ATP) 0.00025 M, Hill coefficient(ATP) 1.3, concentration(unknown compound) 2.5e-07 M, kcat 0.08 s^-1
  H2O + ATP => ADP + Phosphate; activated by Ribosome; rate law Hill Cooperativity; 21 °C; Hill coefficient(ATP) 1.3, concentration(unknown compound) 5e-08 M, concentration(Ribosome) 1.5e-07 M, concentration(ATP) 5e-06 to 0.00256 M, S_half(ATP) 0.00018 M, kcat 5.3 s^-1
Saccharomyces cerevisiae: non-chaperonin molecular chaperone ATPase (EC 3.6.4.10).
  H2O + ATP => ADP + Phosphate; rate law Michaelis-Menten; recombinant; pH 7.5, 37 °C; Km(ATP) 0.0059 M, concentration(ATP) 0.0005 to 0.025 M, Vmax 2.133e-05 mol s^-1 g^-1, concentration(unknown compound) 0.1 mg/ml
  ATP + H2O => ADP + Phosphate; rate law Hill Cooperativity; recombinant; pH 7.5, 37 °C; concentration(ATP) 2e-05 to 0.032 M, concentration(unknown compound) 0.25 mg/ml, Hill coefficient(ATP) 1.7
  H2O + ATP => Phosphate + ADP; recombinant; pH 7.5, 30 °C; Km(ATP) 0.00017 ± 1.2e-05 M, Hill coefficient(ATP) 1.6 ± 0.2, concentration(ATP) 0 to 0.001 M, Km(ATP) 4.7e-06 ± 1.1e-06 M, kcat 0.0045 ± 0.0008333 s^-1, concentration(unknown compound) 2e-07 M, Hill coefficient(ATP) 2.3 ± 0.1, kcat 1.267 ± 0.075 s^-1
  H2O + ATP => Phosphate + ADP; recombinant; pH 7.5, 30 °C; Hill coefficient(ATP) 2.3 ± 0.1, Km(ATP) 4.7e-06 ± 1.1e-06 M, Hill coefficient(ATP) 1.6 ± 0.2, concentration(unknown compound) 2e-07 M, kcat 1.258 ± 0.075 s^-1, Km(ATP) 0.00017 ± 1.2e-05 M, concentration(ATP) 0 to 0.0015 M, kcat 0.0045 ± 0.0008333 s^-1
Saccharomyces cerevisiae: non-chaperonin molecular chaperone ATPase (EC 3.6.4.10), HSP104 (P31539). Source: Subunit interactions influence the biochemical and biological properties of Hsp104 (PMID 11158570).
  ATP + H2O => ADP + Phosphate
  ATP + H2O => Phosphate + ADP; rate law Michaelis-Menten; recombinant; pH 7.5, 37 °C; Km(ATP) 0.0048 M, concentration(unknown compound) 0.02 mg/ml, Vmax 2.083e-05 mol s^-1 g^-1, concentration(ATP) 0.0005 to 0.025 M
Saccharomyces cerevisiae: non-chaperonin molecular chaperone ATPase (EC 3.6.4.10), HSP104 (P31539). Source: Cooperative kinetics of both Hsp104 ATPase domains and interdomain communication revealed by AAA sensor-1 mutants (PMID 11782421).
  ATP + H2O => Phosphate + ADP
  values for wildtype Hsp104, pH 7.5, 30.0 °C: Km(ATP) 4.7e-06 M, Km(ATP) 0.00017 M, kcat(ATP) 1.258 s^-1, kcat(ATP) 0.0045 s^-1
  values for mutant Hsp104 T317A, pH 7.5, 30.0 °C: Km(ATP) 1.3e-05 M, Km(ATP) 0.000218 M, kcat(ATP) 0.1367 s^-1, kcat(ATP) 0.007167 s^-1
  values for mutant Hsp104 N728A, pH 7.5, 30.0 °C: Km(ATP) 6.4e-05 M, kcat(ATP) 0.325 s^-1
Saccharomyces cerevisiae: non-chaperonin molecular chaperone ATPase (EC 3.6.4.10), HSP104 (P31539). Source: Analysis of the AAA sensor-2 motif in the C-terminal ATPase domain of Hsp104 with a site-specific fluorescent probe of nucleotide binding (PMID 11867765).
  H2O + ATP => ADP + Phosphate
  values for wildtype Hsp104, pH 7.5, 30.0 °C: Km(ATP) 4.7e-06 M, Km(ATP) 0.00017 M, kcat(ATP) 0.0045 s^-1, kcat(ATP) 1.267 s^-1
  values for mutant Hsp104 Y819W, pH 7.5, 30.0 °C: Km(ATP) 2.5e-06 M, Km(ATP) 0.000172 M, kcat(ATP) 0.001833 s^-1, kcat(ATP) 1.617 s^-1
  values for mutant Hsp104 R826M, pH 7.5, 30.0 °C: Km(ATP) 0.000206 M, Km(ATP) 1.9e-05 M, kcat(ATP) 0.02 s^-1, kcat(ATP) 0.5667 s^-1
Saccharomyces cerevisiae: non-chaperonin molecular chaperone ATPase (EC 3.6.4.10), HSP104 (P31539). Source: The prion curing agent guanidinium chloride specifically inhibits ATP hydrolysis by Hsp104 (PMID 14668331).
  H2O + ATP => ADP + Phosphate; rate law Michaelis-Menten; recombinant; pH 7.5, 30 °C; concentration(unknown compound) 5e-06 M, concentration(ATP) 0.005 M, kcat 0.95 s^-1
  ATP + H2O => ADP + Phosphate; rate law Michaelis-Menten; recombinant; pH 7.5, 30 °C; concentration(unknown compound) 5e-07 M, concentration(ATP) 0.005 M, kcat 0.7 s^-1
  H2O + ATP => Phosphate + ADP; inhibited by Guanidium chloride; rate law Michaelis-Menten; recombinant; pH 7.5, 30 °C; Km(ATP) 0.004 M, concentration(Guanidium chloride) 0.005 M, concentration(ATP) 0 to 0.02 M, kcat 0.45 s^-1, concentration(unknown compound) 5e-07 M
  ATP + H2O => Phosphate + ADP; rate law Michaelis-Menten; recombinant; pH 7.5, 30 °C; concentration(ATP) 0 to 0.02 M, Km(ATP) 0.011 M, kcat 1.167 s^-1, concentration(unknown compound) 5e-07 M
  ATP + H2O => Phosphate + ADP
  ATP + H2O => Phosphate + ADP; inhibited by Guanidium chloride
  ATP + H2O => ADP + Phosphate; inhibited by Guanidium chloride

Reaction: ATP + H2O <-> ADP + Phosphate (SABIO-RK)